iSynCJ816: Purine and Pyrimidine Biosynthesis
Organism: Synechocystis sp. PCC 6803
21 reactions and 22 genes.
The model file names no subsystems; reactions are grouped by the subsystem or pathway that their identifiers have in BiGG, VMH, KEGG or MetaCyc, so a group may be only a fragment of its pathway.

1. Orotate phosphoribosyltransferase, EC 2.4.2.10
   Orotidine 5'-phosphate + Diphosphate <-> Orotate C5H3N2O4 + 5-Phospho-alpha-D-ribose 1-diphosphate  (cytosol)
   Genes: SGL_RS12840

2. Glutamine phosphoribosyldiphosphate amidotransferase, EC 2.4.2.14
   L-Glutamine + H2O + 5-Phospho-alpha-D-ribose 1-diphosphate -> L-Glutamate + Diphosphate + 5-Phospho-beta-D-ribosylamine  (cytosol)
   Genes: SGL_RS13120

3. Phosphoribosylglycinamide synthase, EC 6.3.4.13
   ATP C10H12N5O13P3 + Glycine + 5-Phospho-beta-D-ribosylamine -> ADP C10H12N5O10P2 + N1-(5-Phospho-D-ribosyl)glycinamide + H+ + Phosphate  (cytosol)
   Genes: purD [SGL_RS10950]

4. Phosphoribosylglycinamide formyltransferase, EC 2.1.2.2
   10-Formyltetrahydrofolate + N1-(5-Phospho-D-ribosyl)glycinamide <-> N2-Formyl-N1-(5-phospho-D-ribosyl)glycinamide + H+ + 5,6,7,8-Tetrahydrofolate  (cytosol)
   Genes: SGL_RS14055

5. Phosphoribosylformylglycinamidine synthase, EC 6.3.5.3
   ATP C10H12N5O13P3 + N2-Formyl-N1-(5-phospho-D-ribosyl)glycinamide + L-Glutamine + H2O -> ADP C10H12N5O10P2 + 2-(Formamido)-N1-(5-phospho-D-ribosyl)acetamidine + L-Glutamate + H+ + Phosphate  (cytosol)
   Genes: purL [SGL_RS02220] and purS [SGL_RS15525] and purQ [SGL_RS15530]

6. Phosphoribosylaminoimidazole synthase, EC 6.3.3.1
   ATP C10H12N5O13P3 + 2-(Formamido)-N1-(5-phospho-D-ribosyl)acetamidine -> ADP C10H12N5O10P2 + 5-amino-1-(5-phospho-D-ribosyl)imidazole + 2 H+ + Phosphate  (cytosol)
   Genes: SGL_RS15145

7. Phosphoribosylaminoimidazolecarboxamide formyltransferase, EC 2.1.2.3
   10-Formyltetrahydrofolate + 5-Amino-1-(5-Phospho-D-ribosyl)imidazole-4-carboxamide <-> 5-Formamido-1-(5-phospho-D-ribosyl)imidazole-4-carboxamide + 5,6,7,8-Tetrahydrofolate  (cytosol)
   Genes: purH [SGL_RS18300]

8. IMP cyclohydrolase, EC 2.1.2.3, 3.5.4.10
   H2O + IMP C10H11N4O8P <-> 5-Formamido-1-(5-phospho-D-ribosyl)imidazole-4-carboxamide  (cytosol)
   Genes: purH [SGL_RS18300]

9. GAR transformylase-T, EC 2.1.2.-
   ATP C10H12N5O13P3 + Formate + N1-(5-Phospho-D-ribosyl)glycinamide -> ADP C10H12N5O10P2 + N2-Formyl-N1-(5-phospho-D-ribosyl)glycinamide + H+ + Phosphate  (cytosol)
   Genes: purT [SGL_RS08220]

10. Orotidine-5'-phosphate decarboxylase, EC 4.1.1.23
   H+ + Orotidine 5'-phosphate -> CO2 + UMP C9H11N2O9P  (cytosol)
   Genes: SGL_RS08270

11. CTP synthase (glutamine), EC 6.3.4.2
   ATP C10H12N5O13P3 + L-Glutamine + H2O + UTP C9H11N2O15P3 -> ADP C10H12N5O10P2 + CTP C9H12N3O14P3 + L-Glutamate + 2 H+ + Phosphate  (cytosol)
   Genes: pyrG [SGL_RS10805]

12. Phosphoribosylaminoimidazolesuccinocarboxamide synthase, EC 6.3.2.6
   5-amino-1-(5-phospho-D-ribosyl)imidazole-4-carboxylate + L-Aspartate + ATP C10H12N5O13P3 <-> (S)-2-[5-Amino-1-(5-phospho-D-ribosyl)imidazole-4-carboxamido]succinate + ADP C10H12N5O10P2 + H+ + Phosphate  (cytosol)
   Genes: SGL_RS06690

13. Adenylosuccinate lyase, EC 4.3.2.2
   (S)-2-[5-Amino-1-(5-phospho-D-ribosyl)imidazole-4-carboxamido]succinate <-> 5-Amino-1-(5-Phospho-D-ribosyl)imidazole-4-carboxamide + Fumarate  (cytosol)
   Genes: SGL_RS11780

14. Fumarate dependent DHORD, EC 1.3.98.1
   (S)-Dihydroorotate + Fumarate -> Orotate C5H3N2O4 + Succinate  (cytosol)
   Genes: SGL_RS16405 or SGL_RS17005

15. Adenylsuccinate lyase, EC 4.3.2.2
   N6-(1,2-Dicarboxyethyl)-AMP <-> AMP C10H12N5O7P + Fumarate  (cytosol)
   Genes: SGL_RS11780

16. Adenylosuccinate synthase, EC 6.3.4.4
   L-Aspartate + GTP C10H12N5O14P3 + IMP C10H11N4O8P -> N6-(1,2-Dicarboxyethyl)-AMP + GDP C10H12N5O11P2 + 2 H+ + Phosphate  (cytosol)
   Genes: SGL_RS05700

17. IMP dehydrogenase, EC 1.1.1.205
   H2O + IMP C10H11N4O8P + NAD+ -> H+ + NADH + Xanthosine 5'-phosphate  (cytosol)
   Genes: SGL_RS08785

18. GMP synthase, EC 6.3.5.2
   ATP C10H12N5O13P3 + L-Glutamine + H2O + Xanthosine 5'-phosphate -> AMP C10H12N5O7P + L-Glutamate + GMP C10H12N5O8P + 2 H+ + Diphosphate  (cytosol)
   Genes: SGL_RS13520

19. GMP synthase, EC 6.3.5.2
   ATP C10H12N5O13P3 + Ammonium + Xanthosine 5'-phosphate -> AMP C10H12N5O7P + GMP C10H12N5O8P + 2 H+ + Diphosphate  (cytosol)
   Genes: SGL_RS13520

20. Aspartate carbamoyltransferase, EC 2.1.3.2
   L-Aspartate + Carbamoyl phosphate <-> N-Carbamoyl-L-aspartate + H+ + Phosphate  (cytosol)
   Genes: pyrB [SGL_RS10555]

21. Dihydroorotase, EC 3.5.2.3
   (S)-Dihydroorotate + H2O <-> N-Carbamoyl-L-aspartate + H+  (cytosol)
   Genes: SGL_RS03805 or pyrC [SGL_RS12080]